# xyloglucan degradation locus of Xanthomonas citri pv. citri str. 306 (PUL0702)

Experimentally studied polysaccharide utilization locus (dbCAN-PUL).
Substrate: xyloglucan
Direction: degradation
Organism: Xanthomonas citri pv. citri str. 306
Genome: NC_003919.1, 2024740-2042333
Loci: XAC_RS09010-XAC_RS09040 (XAC1768-XAC1774)
Evidence: enzyme activity assay, gene deletion mutant and growth assay
PMID: 34193873
CAZyme families: CE20|CE20,GH31_4,GH35,GH74,GH95

Genes in order:

XAC_RS09010, 1-2937 (+): transporter, TC 1.B.14.12.1
XAC_RS09015, 3276-5996 (+): transporter, TC 1.B.14.12.2
XAC_RS09020, 6108-8363 (+): CAZyme, GH74
XAC_RS09025, 8452-10368 (+): CAZyme, CE20 + CE20
XAC_RS09030, 10380-12122 (+): CAZyme, GH35
XAC_RS09035, 12227-15130 (+): CAZyme, GH31_4
XAC_RS09040, 15222-17594 (+): CAZyme, GH95
XAC_RS09045 (xylB), 17591-17594 (+): xylulokinase